# Cyp4a12a, cytochrome P450, family 4, subfamily a, polypeptide 12a (Mus musculus)

Lipid-related gene in the LIPID MAPS Proteome Database (LMP005280). Gene ID 277753. UniProt Q91WL5.

Synonyms: BC025936; Cyp4a12
Map Location: 4 D1 4 52.91 cM
Catalytic Activity: RH + reduced flavoprotein + O(2) = ROH + oxidized flavoprotein + H(2)O.
Cofactor: Name=heme; Xref=ChEBI:CHEBI:30413; Evidence= ;
Function: Cytochromes P450 are a group of heme-thiolate monooxygenases. In liver microsomes, this enzyme is involved in an NADPH-dependent electron transport pathway. It oxidizes a variety of structurally unrelated compounds, including steroids, fatty acids, and xenobiotics.
Induction: P450 can be induced to high levels in liver and other tissues by various foreign compounds, including drugs, pesticides, and carcinogens.
Similarity: Belongs to the cytochrome P450 family.
Subcellular Location: Endoplasmic reticulum membrane; Peripheral membrane protein. Microsome membrane; Peripheral membrane protein.
GO function: alkane 1-monooxygenase activity (IDA); aromatase activity (IEA); heme binding (IEA); iron ion binding (IEA); monooxygenase activity (ISS)
GO process: fatty acid metabolic process (ISS)
GO component: endoplasmic reticulum (IEA); membrane (IEA)
Domains: Cytochrome P450; Cytochrome P450, E-class, group I; Cytochrome P450, conserved site